Organism: Francisella tularensis subsp. tularensis (strain WY96-3418)

Sub-pathway: CoA from (R)-pantothenate
Step 4 of 5: Phosphopantetheine adenylyltransferase, gene coaD (FTW_1430), UniProt A4IZ18, EC 2.7.7.3
  (R)-4'-phosphopantetheine + ATP + H(+) = 3'-dephospho-CoA + diphosphate [RHEA:19801]
  Cofactors: Mg(2+)
  Location: Cytoplasm
  Evidence for the pathway: by sequence model

Pathway: coenzyme A biosynthesis (cofactor biosynthesis) in Francisella tularensis subsp. tularensis (strain WY96-3418).
